Organism: Rattus norvegicus
Source: CORUM 5.0

Subunits:
1. 
2. Cdc42
3. Pard3
4. Pard6a
5. Tiam2

Complex: Tiam2-PAR-3-aPKC-PAR-6-Cdc42-GTP complex